Lersivirine (USAN/INN)
KEGG drug D09634

[Properties]
  Formula: C17H18N4O2
  Exact mass: 310.1430
  Mol weight: 310.35

[Efficacy]
  Antiviral, Reverse transcriptase inhibitor

[Targets]
  HIV-1 reverse transcriptase

[Pathways of the targets]
  Viral genome structure (ko03230)
  Viral replication (ko03240)
  Viral life cycle - HIV-1 (ko03250)

[Class]
  Antiviral
  DG01889  Non-nucleoside reverse transcriptase inhibitor (NNRTI)
  DG03107  Anti-HIV agent
  DG01656  HIV reverse transcriptase inhibitor

[Classification]
  Drug groups > Antiviral > DG01889  Non-nucleoside reverse transcriptase inhibitor (NNRTI)
  Drug groups > Antiviral > DG03107  Anti-HIV agent > DG01656  HIV reverse transcriptase inhibitor
  Antimicrobials > Antivirals > Genome replication inhibitor > HIV reverse transcriptase inhibitor

[Cross-references]
  CAS: 473921-12-9
  PubChem: 124490374
  ChEBI: 177465
  PDB-CCD: ZZE[PDBj]
  LigandBox: D09634
